Activated, gastric ulcer formation
Key event 1385, AOP-Wiki

Level of organisation: Organ
Upstream events: Activate, leukocyte; Reduced, platelet aggregation; Reduced, mucosal defense; Decreased, angiogenesis; Increased, leukocyte activation

Part of:
- Gastric ulcer formation (AOP 217, as adverse outcome)
- NSAID induced PTGS1 inactivation to gastric ulcer (AOP 227, as adverse outcome)
- NSAID induced PTGS2 inactivation to gastric ulcer (AOP 228, as adverse outcome)
- Helicobacter pylori to gastric ulcer (AOP 229, as adverse outcome)